MNXR204763: reaction in the MetaNetX namespace

Reaction: 4,7,10,13-hexadecatetraenoylcoa (MNXM1560285) + O2 (MNXM735438) = 2,4,7,10,13-hexadecapentaenoylcoa (MNXM1560619) + H2O2 (MNXM732620)
Mass and charge balanced.
Compounds:
- 4,7,10,13-hexadecatetraenoylcoa (MNXM1560285; vmhM:4hexdtetcoa), C37H54N7O17P3S, charge -4, SMILES CC/C=C/C/C=C/C/C=C/C/C=C/CCC(=O)SCCN=C([O-])CCN=C([O-])[C@@H](O)C(C)(C)COP(=O)(O)OP(=O)(O)OC[C@@H]1O[C@H](N2C=NC3=C(N)N=CN=C32)[C@@H](O)[C@H]1OP(=O)([O-])[O-]
- O2 (MNXM735438; chebi:15379), O2, charge 0, SMILES O=O
- 2,4,7,10,13-hexadecapentaenoylcoa (MNXM1560619; vmhM:hexdpencoa), C37H52N7O17P3S, charge -4, SMILES CC/C=C/C/C=C/C/C=C/C/C=C/C=C/C(=O)SCCN=C([O-])CCN=C([O-])[C@@H](O)C(C)(C)COP(=O)(O)OP(=O)(O)OC[C@@H]1O[C@H](N2C=NC3=C(N)N=CN=C32)[C@@H](O)[C@H]1OP(=O)([O-])[O-]
- H2O2 (MNXM732620; chebi:16240), H2O2, charge 0, SMILES [H]OO[H]

The same reaction in each source database:
- VMH FAOXC164C165x: O2 + 4,7,10,13-hexadecatetraenoylcoa => Hydrogen peroxide + 2,4,7,10,13-hexadecapentaenoylcoa
